SBML model, repository matthiaskoenig/sbmlutils: prescott_rubin_h_noisestim.ode

XPP model
This model was converted from XPP ode format to SBML using sbmlutils-0.1.5a6.
# Modified Morris-Lecar model from Prescott (2008, 2008) + T-current from Rubin (2004)+h-current from Izhikevich # modified from ml_salka.ode
#stim used in experiments, mean=0, std=0.1 table Iext stim.tab #Iext(t)=0
nd=normal(0,0.4) par dc_noise=17.0057 aux noise=dc_noise+nd
dV/dt = (i_dc(t)+amp*Iext(t)+dc_noise+nd-gna*minf(V)*(V-Vna)-gk*y*(V-VK)-gl*(V-Vl)-itf(V,mtinf(V),h)-gh*hh*(v-Vh))/c dy/dt = phi_y*(yinf(V)-y)/tauy(V) dh/dt = qht*(htinf(V)-h)/tauht(V) dhh/dt=(hhinf(V)-hh)/tauhh(V) par c=2
# HERE IS EVERYTHING YOU NEED TO KNOW ABOUT THE STIMULuS
i_dc(t)=idc # idc is -20.89 voor -80, -2 voor -70, 16.27 voor -60, 31.43 voor -50 par idc=31 par amp=200 aux stim=i_dc(t)+amp*Iext(t)
init V=-50, y=0, h=0, hh=0.03
# FAST INWARD CURRENT (INa or activation variable) # This is assumed to activate instantaneously with changes in voltage # voltage-dependent activation curve is described by m minf(V)=.5*(1+tanh((V-beta_m)/gamma_m)) # maximal conductance and reversal potential par beta_m=-1.2,gamma_m=18 par gna=20,vna=50
# DELAYED RECTIFIER CURRENT (IKdr or recovery variable) # this current activates more slowly than INa # In this code, activation of IKdr is controlled by y yinf(V)=.5*(1+tanh((V-beta_y)/gamma_y)) tauy(V)=1/cosh((V-beta_y)/(2*gamma_y)) # in the 2D model, varying beta_w shifts the w activation curve (w=y here) and can convert the neuron between class 1, 2, and 3 par beta_y=0, gamma_y=10 # maximal conductance and reversal potential par gk=20, vk=-100, phi_y=0.15
# LEAK CURRENT (Il) # just a passive leak conductance par gl=2, vl=-70
# T CURRENT (IT) itf(v,mt,ht)=gtbar*mt^2*ht*v # fast (instantaneous) activation mtinf(v) = 1/(1+exp(-(v+60)/6.2)) # slow inactivation htinf(v) = 1/(1+exp((v+84)/4)) tauht(v)=(28+apt*exp((v+25)/(-10.5))) par gtbar=20,qht=2.5,apt=1
# h CURRENT (Ih) hhinf(v)=1/(1+exp((Vhhalf-v)/k)) tauhh(v)=Cbase+Camp*exp(-(Vm-v)^2/sh^2) par Cbase=10, Camp=50, sh=20, Vhhalf=-82, k=-9, Vm=-75, Vh=-30, gh=1.5
# following parameters control duration of simulation and axes of default plot @ total=303000,xlo=0,xhi=6000,ylo=-100,yhi=50 @ meth=euler, dt=0.1, bounds=1000 @ MAXSTOR=3030010 done
This file has been produced by sbmlutils.
Copyright © 2017 Matthias Koenig
Redistribution and use of any part of this model, with or without modification, are permitted provided that the following conditions are met:
Redistributions of this SBML file must retain the above copyright notice, this list of conditions and the following disclaimer.
Redistributions in a different form must reproduce the above copyright notice, this list of conditions and the following disclaimer in the documentation and/or other materials provided with the distribution.


Rules and equations
- d(V)/dt = (i_dc(t) + amp * Iext(t) + dc_noise + nd - gna * minf(V) * (V - Vna) - gk * y * (V - VK) - gl * (V - Vl) - itf(V, mtinf(V), h) - gh * hh * (v - Vh)) / c
- d(y)/dt = phi_y * (yinf(V) - y) / tauy(V)
- d(h)/dt = qht * (htinf(V) - h) / tauht(V)
- d(hh)/dt = (hhinf(V) - hh) / tauhh(V)
- nd = normal(0, 0.4)
- noise = dc_noise + nd
- (variable not named in the file) = idc
- stim = i_dc(t) + amp * Iext(t)
- (variable not named in the file) = 0.5 * (1 + tanh((V - beta_m) / gamma_m))
- (variable not named in the file) = 0.5 * (1 + tanh((V - beta_y) / gamma_y))
- (variable not named in the file) = 1 / cosh((V - beta_y) / (2 * gamma_y))
- (variable not named in the file) = gtbar * mt^2 * ht * v
- (variable not named in the file) = 1 / (1 + exp((-(v + 60)) / 6.2))
- (variable not named in the file) = 1 / (1 + exp((v + 84) / 4))
- (variable not named in the file) = 28 + apt * exp((v + 25) / (-10.5))
- (variable not named in the file) = 1 / (1 + exp((Vhhalf - v) / k))
- (variable not named in the file) = Cbase + Camp * exp((-(Vm - v)^2) / sh^2)

Functions
- max(x, y) = {x if x > y; otherwise y}
- min(x, y) = {x if x < y; otherwise y}
- heav(x) = {0 if x < 0; 0.5 if x = 0; 1 if x > 0}

Parameters
dc_noise = 17.0057; c = 2; idc = 31; amp = 200; V = -50; y = 0; h = 0; hh = 0.03; beta_m = -1.2; gamma_m = 18; gna = 20; vna = 50
beta_y = 0; gamma_y = 10; gk = 20; vk = -100; phi_y = 0.15; gl = 2; vl = -70; gtbar = 20; qht = 2.5; apt = 1; Cbase = 10; Camp = 50
sh = 20; Vhhalf = -82; k = -9; Vm = -75; Vh = -30; gh = 1.5